opine dehydrogenase
Rhea reaction RHEA:21592

Enzyme classification: EC 1.5.1.28, opine dehydrogenase
Equation: (2S)-2-[(R)-1-carboxyethylamino]pentanoate + NAD(+) + H2O = L-2-aminopentanoate + pyruvate + NADH + H(+)
Participants:
- (2S)-2-[(R)-1-carboxyethylamino]pentanoate [(2S)-2-{[(1R)-1-carboxylatoethyl]azaniumyl}pentanoate]: CHEBI:58799; formula C8H14NO4, charge -1; SMILES CCC[C@H]([NH2+][C@H](C)C(=O)[O-])C(=O)[O-]
- NAD(+) [NAD(1−)]: CHEBI:57540; formula C21H26N7O14P2, charge -1; SMILES NC(=O)c1ccc[n+]([C@@H]2O[C@H](COP(=O)([O-])OP(=O)([O-])OC[C@H]3O[C@@H](n4cnc5c(N)ncnc54)[C@H](O)[C@@H]3O)[C@@H](O)[C@H]2O)c1
- H2O [water]: CHEBI:15377; formula H2O, charge 0; SMILES O
- L-2-aminopentanoate [L-2-aminopentanoic acid zwitterion]: CHEBI:58441; formula C5H11NO2, charge 0; SMILES CCC[C@H]([NH3+])C(=O)[O-]
- pyruvate: CHEBI:15361; formula C3H3O3, charge -1; SMILES CC(=O)C(=O)[O-]
- NADH [NADH(2−)]: CHEBI:57945; formula C21H27N7O14P2, charge -2; SMILES NC(=O)C1=CN([C@@H]2O[C@H](COP(=O)([O-])OP(=O)([O-])OC[C@H]3O[C@@H](n4cnc5c(N)ncnc54)[C@H](O)[C@@H]3O)[C@@H](O)[C@H]2O)C=CC1
- H(+) [hydron]: CHEBI:15378; formula H, charge 1; SMILES [H+]
Reaction SMILES (left to right): CCC[C@H]([NH2+][C@H](C)C(=O)[O-])C(=O)[O-].NC(=O)C1=CC=C[N+]([C@@H]2O[C@H](COP(=O)([O-])OP(=O)([O-])OC[C@H]3O[C@@H](N4C=NC5=C4N=CN=C5N)[C@H](O)[C@@H]3O)[C@@H](O)[C@H]2O)=C1.[H]O[H]>>CCC[C@H]([NH3+])C(=O)[O-].CC(=O)C(=O)[O-].NC(=O)C1=CN([C@@H]2O[C@H](COP(=O)([O-])OP(=O)([O-])OC[C@H]3O[C@@H](N4C=NC5=C4N=CN=C5N)[C@H](O)[C@@H]3O)[C@@H](O)[C@H]2O)C=CC1.[H+]
Status: approved, chemically balanced.
Gene Ontology function: GO:0047129 opine dehydrogenase activity
Cross-references: MetaCyc 1.5.1.28-RXN; KEGG R03732

Enzymes curated in Swiss-Prot (1 proteins, 1 organisms):
- Arthrobacter sp. (strain 1C): odh, Opine dehydrogenase (Q44297)

Literature: PMID:9665174, PMID:7487048
